Model for the role of BC1 in regulating plant defense reaction
Begomovirus-Associated Betasatellite Virulence Factor βC1 Attenuates Tobacco Defense to Whiteflies via Interacting With Plant SKP1. Chi Zou, et al. Front Plant Sci. 2020;11:574557. PMC7481519, F6

A model for the role of βC1 in regulating plant defense reaction. (A) The signaling pathway of SCF complex in plants. SCF complex is one kind of E3 ligase. E2-Ub complex can interact with E3 ligase via the help from Rbx1, making the E3 protein substrates (JAZ1) carry with polyubiquitin chain. Then, JAZ1-Ub chain is recognized by 26S proteasome, eventually degraded, releasing MYC2 transcription factor to activate genes expression in plant defense. (B) The pathway of SCF complex when plants were infected by TYLCCNV. βC1 can bind to SKP1 protein and interfere the normal function of SCF complex. JAZ1-MYC2 was stable and genes expression in plant defense were not activated.
